Sphkap, SPHK1 interactor, AKAP domain containing (Macaca mulatta)

Lipid-related gene in the LIPID MAPS Proteome Database (LMP013404). Gene ID 316561.

Synonyms: Skip; RGD1311951;
Alternate names: A-kinase anchor protein SPHKAP; sphingosine kinase type 1-interacting protein; SPHK1-interactor and AKAP domain-containing protein;
Map Location: 9q34